Pathway figure: Enrichment of Wee1/CDC2 and NFKB Signaling Pathway Constituents Mutually Contributes to CDDP Resistance in Human Osteosarcoma
Paper: Enrichment of Wee1/CDC2 and NF-κB Signaling Pathway Constituents Mutually Contributes to CDDP Resistance in Human Osteosarcoma. Zhengbo Hu, et al. Cancer Res Treat. 2022 Jan;54(1):277-293. PMC8756126, F8

Caption: Molecular mechanism of the synergistic interaction of Wee1 with RelA to promote cisplatin (CDDP). NF-κB, nuclear factor κB; TNFα, tumor necrosis factor α.
